Reaction: (2S)-3-sulfolactaldehyde (MNXM145743) + NADP(+) (MNXM5) + H2O (WATER) = 2 H(+) (MNXM1) + NADPH (MNXM738702) + (2S)-3-sulfolactate (MNXM90148)
Mass and charge balanced.
Compounds:
- (2S)-3-sulfolactaldehyde (MNXM145743; chebi:90109), C3H5O5S, charge -1, SMILES O=C[C@H](O)CS(=O)(=O)[O-]
- NADP(+) (MNXM5; chebi:58349), C21H25N7O17P3, charge -3, SMILES NC(=O)C1=CC=C[N+]([C@@H]2O[C@H](COP(=O)([O-])OP(=O)([O-])OC[C@H]3O[C@@H](N4C=NC5=C4N=CN=C5N)[C@H](OP(=O)([O-])[O-])[C@@H]3O)[C@@H](O)[C@H]2O)=C1
- H2O (WATER; mnx:WATER), H2O, charge 0, SMILES [H]O[H]
- H(+) (MNXM1; mnx:PROTON), H, charge 1, SMILES [H+]
- NADPH (MNXM738702; chebi:57783), C21H26N7O17P3, charge -4, SMILES NC(=O)C1=CN([C@@H]2O[C@H](COP(=O)([O-])OP(=O)([O-])OC[C@H]3O[C@@H](N4C=NC5=C4N=CN=C5N)[C@H](OP(=O)([O-])[O-])[C@@H]3O)[C@@H](O)[C@H]2O)C=CC1
- (2S)-3-sulfolactate (MNXM90148; chebi:61289), C3H4O6S, charge -2, SMILES O=C([O-])[C@H](O)CS(=O)(=O)[O-]

The same reaction in each source database:
- KEGG: (2S)-3-Sulfolactaldehyde + NADP+ + H2O <=> (S)-3-Sulfolactate + NADPH + H+
- Rhea: (2S)-3-sulfolactaldehyde + NADP(+) + H2O = (2S)-3-sulfolactate + NADPH + 2 H(+)

Names: (2S)-3-sulfolactaldehyde:NADP+ oxidoreductase; 3-sulfolactaldehyde dehydrogenase
EC numbers: 1.2.1.97 (3-sulfolactaldehyde dehydrogenase)
Source identifiers: KEGG R11678, Rhea 47928
MetaNetX MNXR169119
